Curated chemical-gene interactions, Comparative Toxicogenomics Database (part 2 of 15)
Organism: Homo sapiens

- Buthionine Sulfoximine promotes the reaction [the compound results in increased phosphorylation of AKT1 protein] (PMID 36343453)
- Melatonin inhibits the reaction [the compound results in increased phosphorylation of AKT1 protein] (PMID 36343453)
- ruscogenin inhibits the reaction [the compound results in increased phosphorylation of AKT1 protein] (PMID 36343453)
- SB 203580 inhibits the reaction [the compound results in increased phosphorylation of and results in increased activity of AKT1 protein] (PMID 11788791)
- Wortmannin inhibits the reaction [the compound results in increased phosphorylation of AKT1 protein] (PMID 24024143)
- Wortmannin inhibits the reaction [the compound results in increased phosphorylation of and results in increased activity of AKT1 protein] (PMID 11788791)
- XPA protein affects the reaction [the compound results in decreased expression of AKT1 mRNA] (PMID 18585952)
- [sodium the compound results in increased abundance of the compound] which results in increased expression of ALDH3A2 mRNA (PMID 32076005)
- the compound inhibits the reaction [G3BP1 protein binds to ALDH3B1 mRNA] (PMID 32406909)
- [sodium the compound results in increased abundance of the compound] which results in decreased expression of ALDH3B2 mRNA (PMID 32076005)
- the compound promotes the reaction [G3BP1 protein binds to ALDH7A1 mRNA] (PMID 32406909)
- the compound promotes the reaction [G3BP1 protein binds to ALDH7A1 protein] (PMID 32406909)
- the compound promotes the reaction [G3BP1 protein binds to ALDH9A1 mRNA] (PMID 32406909)
- the compound inhibits the reaction [G3BP1 protein binds to ALDOA protein] (PMID 32406909)
- the compound promotes the reaction [G3BP1 protein binds to ALKBH7 mRNA] (PMID 32406909)
- the compound inhibits the reaction [G3BP1 protein binds to ALMS1 mRNA] (PMID 32406909)
- the compound inhibits the reaction [G3BP1 protein binds to ALPK1 mRNA] (PMID 32406909)
- the compound inhibits the reaction [G3BP1 protein binds to AMMECR1 mRNA] (PMID 32406909)
- the compound promotes the reaction [G3BP1 protein binds to AMN1 mRNA] (PMID 32406909)
- the compound inhibits the reaction [G3BP1 protein binds to AMOTL1 mRNA] (PMID 32406909)
- the compound inhibits the reaction [G3BP1 protein binds to AMOTL2 mRNA] (PMID 32406909)
- the compound promotes the reaction [G3BP1 protein binds to AMZ2 mRNA] (PMID 32406909)
- the compound inhibits the reaction [G3BP1 protein binds to ANAPC1 mRNA] (PMID 32406909)
- the compound inhibits the reaction [G3BP1 protein binds to ANKDD1A mRNA] (PMID 32406909)
- the compound inhibits the reaction [G3BP1 protein binds to ANKEF1 mRNA] (PMID 32406909)
- the compound inhibits the reaction [G3BP1 protein binds to ANKFY1 mRNA] (PMID 32406909)
- the compound inhibits the reaction [G3BP1 protein binds to ANKIB1 mRNA] (PMID 32406909)
- the compound inhibits the reaction [G3BP1 protein binds to ANKRD13C mRNA] (PMID 32406909)
- [sodium the compound results in increased abundance of the compound] which results in decreased expression of ANKRD22 mRNA (PMID 32076005)
- the compound inhibits the reaction [G3BP1 protein binds to ANKRD28 mRNA] (PMID 32406909)
- the compound inhibits the reaction [G3BP1 protein binds to ANKRD36 mRNA] (PMID 32406909)
- the compound inhibits the reaction [G3BP1 protein binds to ANKRD36B mRNA] (PMID 32406909)
- the compound inhibits the reaction [G3BP1 protein binds to ANKRD50 mRNA] (PMID 32406909)
- the compound inhibits the reaction [G3BP1 protein binds to ANKRD52 mRNA] (PMID 32406909)
- the compound inhibits the reaction [G3BP1 protein binds to ANKS1A mRNA] (PMID 32406909)
- the compound inhibits the reaction [G3BP1 protein binds to ANLN mRNA] (PMID 32406909)
- the compound inhibits the reaction [G3BP1 protein binds to ANO6 mRNA] (PMID 32406909)
- the compound promotes the reaction [G3BP1 protein binds to ANPEP protein] (PMID 32406909)
- the compound promotes the reaction [G3BP1 protein binds to ANXA4 mRNA] (PMID 32406909)
- the compound inhibits the reaction [G3BP1 protein binds to AP1G1 mRNA] (PMID 32406909)
- the compound inhibits the reaction [G3BP1 protein binds to AP2B1 mRNA] (PMID 32406909)
- the compound promotes the reaction [G3BP1 protein binds to AP2S1 mRNA] (PMID 32406909)
- the compound inhibits the reaction [Fulvestrant results in decreased expression of AP3B1 mRNA] (PMID 31646340)
- Fulvestrant inhibits the reaction [the compound results in decreased expression of AP3B1 mRNA] (PMID 31646340)
- the compound promotes the reaction [G3BP1 protein binds to AP3S1 mRNA] (PMID 32406909)
- the compound inhibits the reaction [G3BP1 protein binds to AP4E1 mRNA] (PMID 32406909)
- the compound inhibits the reaction [G3BP1 protein binds to APBB2 mRNA] (PMID 32406909)
- the compound inhibits the reaction [G3BP1 protein binds to APC mRNA] (PMID 32406909)
- the compound promotes the reaction [G3BP1 protein binds to APEX1 mRNA] (PMID 32406909)
- the compound inhibits the reaction [Fulvestrant results in increased expression of APLF mRNA] (PMID 31646340)
- the compound promotes the reaction [G3BP1 protein binds to APOBEC3B mRNA] (PMID 32406909)
- the compound promotes the reaction [G3BP1 protein binds to APOL2 mRNA] (PMID 32406909)
- the compound inhibits the reaction [G3BP1 protein binds to APOL6 mRNA] (PMID 32406909)
- the compound promotes the reaction [G3BP1 protein binds to APRT mRNA] (PMID 32406909)
- the compound promotes the reaction [G3BP1 protein binds to APTX mRNA] (PMID 32406909)
- [sodium the compound results in increased abundance of the compound] which results in decreased expression of AQP3 mRNA (PMID 38630284)
- AQP7 protein results in increased uptake of the compound (PMID 11972053)
- AQP9 protein results in increased susceptibility to the compound (PMID 29566083)
- AQP9 protein results in increased uptake of the compound (PMID 11972053)
- the compound inhibits the reaction [AQP9 protein results in increased uptake of Lactic Acid] (PMID 28798983)
- the compound inhibits the reaction [AQP9 protein results in increased uptake of Selenic Acid analog] (PMID 28798983)
- the compound inhibits the reaction [AQP9 protein results in increased uptake of Selenious Acid] (PMID 28798983)
- [sodium the compound results in increased abundance of the compound] which results in increased expression of AQP9 mRNA (PMID 38630284)
- the compound inhibits the reaction [G3BP1 protein binds to AQR mRNA] (PMID 32406909)
- the compound inhibits the reaction [G3BP1 protein binds to AR mRNA] (PMID 32406909)
- the compound inhibits the reaction [G3BP1 protein binds to ARAP2 mRNA] (PMID 32406909)
- Fulvestrant inhibits the reaction [the compound results in increased expression of AREG mRNA] (PMID 31646340)
- the compound promotes the reaction [G3BP1 protein binds to ARF3 protein] (PMID 32406909)
- the compound promotes the reaction [G3BP1 protein binds to ARF5 mRNA] (PMID 32406909)
- the compound inhibits the reaction [G3BP1 protein binds to ARFGEF1 mRNA] (PMID 32406909)
- the compound inhibits the reaction [G3BP1 protein binds to ARFGEF2 mRNA] (PMID 32406909)
- the compound promotes the reaction [G3BP1 protein binds to ARFIP1 mRNA] (PMID 32406909)
- the compound inhibits the reaction [G3BP1 protein binds to ARHGAP11A mRNA] (PMID 32406909)
- the compound inhibits the reaction [G3BP1 protein binds to ARHGAP17 mRNA] (PMID 32406909)
- the compound inhibits the reaction [G3BP1 protein binds to ARHGAP21 mRNA] (PMID 32406909)
- the compound inhibits the reaction [G3BP1 protein binds to ARHGAP26 mRNA] (PMID 32406909)
- the compound inhibits the reaction [G3BP1 protein binds to ARHGAP27P1 mRNA] (PMID 32406909)
- the compound inhibits the reaction [G3BP1 protein binds to ARHGAP29 mRNA] (PMID 32406909)
- the compound inhibits the reaction [G3BP1 protein binds to ARHGAP31 mRNA] (PMID 32406909)
- the compound inhibits the reaction [G3BP1 protein binds to ARHGAP35 mRNA] (PMID 32406909)
- the compound promotes the reaction [G3BP1 protein binds to ARHGDIB mRNA] (PMID 32406909)
- the compound inhibits the reaction [G3BP1 protein binds to ARHGEF12 mRNA] (PMID 32406909)
- the compound inhibits the reaction [G3BP1 protein binds to ARHGEF28 mRNA] (PMID 32406909)
- the compound inhibits the reaction [G3BP1 protein binds to ARHGEF6 mRNA] (PMID 32406909)
- the compound inhibits the reaction [G3BP1 protein binds to ARHGEF7 mRNA] (PMID 32406909)
- the compound inhibits the reaction [G3BP1 protein binds to ARID1B mRNA] (PMID 32406909)
- the compound inhibits the reaction [G3BP1 protein binds to ARID5B mRNA] (PMID 32406909)
- the compound inhibits the reaction [G3BP1 protein binds to ARIH1 mRNA] (PMID 32406909)
- the compound inhibits the reaction [G3BP1 protein binds to ARL14EPL mRNA] (PMID 32406909)
- the compound promotes the reaction [G3BP1 protein binds to ARL3 mRNA] (PMID 32406909)
- the compound promotes the reaction [G3BP1 protein binds to ARL4D mRNA] (PMID 32406909)
- the compound inhibits the reaction [G3BP1 protein binds to ARL6IP1 mRNA] (PMID 32406909)
- the compound inhibits the reaction [G3BP1 protein binds to ARL6IP6 mRNA] (PMID 32406909)
- the compound promotes the reaction [G3BP1 protein binds to ARPC3 mRNA] (PMID 32406909)
- the compound promotes the reaction [G3BP1 protein binds to ARPC5L mRNA] (PMID 32406909)
- AS3MT protein binds to and results in increased methylation of the compound (PMID 22955273, 25349987)
- [AS3MT protein binds to and results in increased methylation of the compound] which results in increased chemical synthesis of dimethylarsinous acid (PMID 25349987)
- AS3MT protein polymorphism results in increased metabolism of the compound (PMID 22868225)
- [AS3MT protein polymorphism results in increased metabolism of the compound] which results in increased chemical synthesis of Cacodylic Acid (PMID 22868225)
- [AS3MT protein polymorphism results in increased metabolism of the compound] which results in increased chemical synthesis of dimethylarsinous acid (PMID 22868225)
- [AS3MT protein polymorphism results in increased metabolism of the compound] which results in increased chemical synthesis of monomethylarsonic acid (PMID 22868225)
- AS3MT protein results in increased chemical synthesis of the compound analog (PMID 28537708)
- AS3MT protein results in increased metabolism of the compound (PMID 22868225)
- [AS3MT protein results in increased metabolism of the compound] which results in increased chemical synthesis of Cacodylic Acid (PMID 22868225)
- [AS3MT protein results in increased metabolism of the compound] which results in increased chemical synthesis of dimethylarsinous acid (PMID 22868225)
- [AS3MT protein results in increased metabolism of the compound] which results in increased chemical synthesis of monomethylarsonic acid (PMID 22868225)
- AS3MT protein results in increased methylation of the compound (PMID 25194983, 25325836)
- [AS3MT protein results in increased methylation of the compound] which results in increased chemical synthesis of dimethylarsinous acid (PMID 25194983)
- [AS3MT protein results in increased methylation of the compound] which results in increased chemical synthesis of monomethylarsonous acid (PMID 25194983)
- Cysteine promotes the reaction [AS3MT protein binds to and results in increased methylation of the compound] (PMID 25349987)
- Cysteine promotes the reaction [AS3MT protein results in increased methylation of the compound] (PMID 22955273)
- Dithiothreitol promotes the reaction [AS3MT protein binds to and results in increased methylation of the compound] (PMID 25349987)
- Glutathione promotes the reaction [AS3MT protein binds to and results in increased methylation of the compound] (PMID 25349987)
- Glutathione promotes the reaction [[AS3MT protein polymorphism results in increased metabolism of the compound] which results in increased chemical synthesis of dimethylarsinous acid] (PMID 22868225)
- Glutathione promotes the reaction [AS3MT protein results in increased methylation of the compound] (PMID 22955273)
- S-Adenosylmethionine promotes the reaction [AS3MT protein binds to and results in increased methylation of the compound] (PMID 22955273)
- tris(2-carboxyethyl)phosphine promotes the reaction [AS3MT protein binds to and results in increased methylation of the compound] (PMID 25349987)
- tris(2-carboxyethyl)phosphine promotes the reaction [AS3MT protein results in increased methylation of the compound] (PMID 22955273)
- Unithiol inhibits the reaction [AS3MT protein results in increased methylation of the compound] (PMID 25194983)
- Unithiol inhibits the reaction [[AS3MT protein results in increased methylation of the compound] which results in increased chemical synthesis of dimethylarsinous acid] (PMID 25194983)
- Unithiol inhibits the reaction [[AS3MT protein results in increased methylation of the compound] which results in increased chemical synthesis of monomethylarsonous acid] (PMID 25194983)
- the compound inhibits the reaction [G3BP1 protein binds to ASAP1 mRNA] (PMID 32406909)
- the compound inhibits the reaction [G3BP1 protein binds to ASAP2 mRNA] (PMID 32406909)
- the compound promotes the reaction [G3BP1 protein binds to ASB3 mRNA] (PMID 32406909)
- the compound promotes the reaction [G3BP1 protein binds to ASB9 mRNA] (PMID 32406909)
- the compound inhibits the reaction [G3BP1 protein binds to ASCC3 mRNA] (PMID 32406909)
- the compound promotes the reaction [G3BP1 protein binds to ASF1B mRNA] (PMID 32406909)
- the compound promotes the reaction [G3BP1 protein binds to ASRGL1 mRNA] (PMID 32406909)
- the compound promotes the reaction [G3BP1 protein binds to ATAD1 mRNA] (PMID 32406909)
- the compound inhibits the reaction [G3BP1 protein binds to ATAD2 mRNA] (PMID 32406909)
- the compound inhibits the reaction [G3BP1 protein binds to ATE1 mRNA] (PMID 32406909)
- [sodium the compound results in increased abundance of the compound] which results in increased expression of ATF3 mRNA (PMID 38630284)
- [sodium the compound results in increased abundance of the compound] which results in increased expression of ATF3 protein (PMID 38630284)
- the compound promotes the reaction [G3BP1 protein binds to ATF4 mRNA] (PMID 32406909)
- ATF4 mutant form inhibits the reaction [the compound results in increased expression of SLC38A2 mRNA] (PMID 22215663)
- ATF4 mutant form inhibits the reaction [the compound results in increased expression of SLC38A2 protein] (PMID 22215663)
- the compound inhibits the reaction [G3BP1 protein binds to ATF7IP mRNA] (PMID 32406909)
- the compound promotes the reaction [G3BP1 protein binds to ATG12 mRNA] (PMID 32406909)
- the compound inhibits the reaction [G3BP1 protein binds to ATG2B mRNA] (PMID 32406909)
- the compound promotes the reaction [G3BP1 protein binds to ATG4C mRNA] (PMID 32406909)
- the compound promotes the reaction [G3BP1 protein binds to ATIC mRNA] (PMID 32406909)
- the compound inhibits the reaction [G3BP1 protein binds to ATM mRNA] (PMID 32406909)
- the compound promotes the reaction [G3BP1 protein binds to ATOX1 mRNA] (PMID 32406909)
- the compound inhibits the reaction [G3BP1 protein binds to ATP11A mRNA] (PMID 32406909)
- the compound inhibits the reaction [G3BP1 protein binds to ATP11C mRNA] (PMID 32406909)
- the compound inhibits the reaction [G3BP1 protein binds to ATP2B4 mRNA] (PMID 32406909)
- the compound inhibits the reaction [G3BP1 protein binds to ATP2C1 mRNA] (PMID 32406909)
- the compound promotes the reaction [G3BP1 protein binds to ATP5F1C mRNA] (PMID 32406909)
- the compound promotes the reaction [G3BP1 protein binds to ATP5F1E mRNA] (PMID 32406909)
- the compound promotes the reaction [G3BP1 protein binds to ATP5IF1 mRNA] (PMID 32406909)
- the compound promotes the reaction [G3BP1 protein binds to ATP5MC1 mRNA] (PMID 32406909)
- the compound promotes the reaction [G3BP1 protein binds to ATP5MC2 mRNA] (PMID 32406909)
- the compound promotes the reaction [G3BP1 protein binds to ATP5MC3 mRNA] (PMID 32406909)
- the compound promotes the reaction [G3BP1 protein binds to ATP5ME mRNA] (PMID 32406909)
- the compound promotes the reaction [G3BP1 protein binds to ATP5MG mRNA] (PMID 32406909)
- the compound promotes the reaction [G3BP1 protein binds to ATP5MG protein] (PMID 32406909)
- the compound promotes the reaction [G3BP1 protein binds to ATP5MJ mRNA] (PMID 32406909)
- the compound promotes the reaction [G3BP1 protein binds to ATP5MK mRNA] (PMID 32406909)
- the compound promotes the reaction [G3BP1 protein binds to ATP5PB mRNA] (PMID 32406909)
- the compound promotes the reaction [G3BP1 protein binds to ATP5PD mRNA] (PMID 32406909)
- the compound promotes the reaction [G3BP1 protein binds to ATP5PO mRNA] (PMID 32406909)
- the compound promotes the reaction [G3BP1 protein binds to ATP6V0C mRNA] (PMID 32406909)
- the compound promotes the reaction [G3BP1 protein binds to ATP6V1D mRNA] (PMID 32406909)
- the compound promotes the reaction [G3BP1 protein binds to ATP6V1E1 mRNA] (PMID 32406909)
- the compound promotes the reaction [G3BP1 protein binds to ATP6V1F mRNA] (PMID 32406909)
- the compound inhibits the reaction [G3BP1 protein binds to ATP8B2 mRNA] (PMID 32406909)
- the compound inhibits the reaction [G3BP1 protein binds to ATP9A mRNA] (PMID 32406909)
- the compound inhibits the reaction [G3BP1 protein binds to ATP9B mRNA] (PMID 32406909)
- the compound promotes the reaction [G3BP1 protein binds to ATRAID mRNA] (PMID 32406909)
- the compound inhibits the reaction [G3BP1 protein binds to ATRN mRNA] (PMID 32406909)
- the compound promotes the reaction [G3BP1 protein binds to ATXN10 mRNA] (PMID 32406909)
- the compound inhibits the reaction [G3BP1 protein binds to ATXN1L mRNA] (PMID 32406909)
- the compound promotes the reaction [G3BP1 protein binds to AURKAIP1 mRNA] (PMID 32406909)
- the compound promotes the reaction [G3BP1 protein binds to AURKAIP1 protein] (PMID 32406909)
- the compound promotes the reaction [G3BP1 protein binds to AURKB mRNA] (PMID 32406909)
- Fulvestrant inhibits the reaction [the compound results in increased expression of AURKB mRNA] (PMID 31646340)
- the compound promotes the reaction [G3BP1 protein binds to AVEN mRNA] (PMID 32406909)
- the compound inhibits the reaction [G3BP1 protein binds to AXL mRNA] (PMID 32406909)
- the compound inhibits the reaction [G3BP1 protein binds to AZIN1 mRNA] (PMID 32406909)
- the compound promotes the reaction [G3BP1 protein binds to B4GALT3 mRNA] (PMID 32406909)
- the compound inhibits the reaction [BACH1 protein binds to HMOX1 enhancer] (PMID 18550526)
- the compound inhibits the reaction [BACH1 protein results in decreased expression of HMOX1 protein] (PMID 18550526)
- the compound inhibits the reaction [G3BP1 protein binds to BACH1 mRNA] (PMID 32406909)
- the compound results in decreased localization of and results in decreased activity of BACH1 protein (PMID 18550526)
- [the compound results in decreased localization of and results in decreased activity of BACH1 protein] which results in increased expression of HMOX1 protein (PMID 18550526)
- XPA protein affects the reaction [the compound results in increased expression of BAG1 mRNA] (PMID 18585952)
- the compound promotes the reaction [G3BP1 protein binds to BAG2 protein] (PMID 32406909)
- XPA protein affects the reaction [the compound results in decreased expression of BAG3 mRNA] (PMID 18585952)
- the compound inhibits the reaction [G3BP1 protein binds to BAHCC1 mRNA] (PMID 32406909)
- the compound promotes the reaction [G3BP1 protein binds to BAMBI mRNA] (PMID 32406909)
- the compound promotes the reaction [G3BP1 protein binds to BANF1 mRNA] (PMID 32406909)
- the compound inhibits the reaction [G3BP1 protein binds to BANK1 mRNA] (PMID 32406909)
- [sodium the compound results in increased abundance of the compound] which results in decreased expression of BARX2 mRNA (PMID 32076005)
- [the compound co-treated with arsenic acid co-treated with Cacodylic Acid co-treated with arsenobetaine] results in increased expression of BAX mRNA (PMID 39798443)
- the compound promotes the reaction [G3BP1 protein binds to BAX mRNA] (PMID 32406909)
- G3BP1 protein affects the reaction [the compound results in decreased expression of BAX protein] (PMID 32406909)
- Heparin inhibits the reaction [the compound results in increased expression of BAX protein] (PMID 26677073)
- Thapsigargin promotes the reaction [the compound results in increased expression of BAX protein] (PMID 26677073)
- the compound promotes the reaction [G3BP1 protein binds to BCAS2 mRNA] (PMID 32406909)
- [the compound co-treated with arsenic acid co-treated with Cacodylic Acid co-treated with arsenobetaine] results in decreased expression of BCL2 mRNA (PMID 39798443)
- Heparin inhibits the reaction [the compound results in decreased expression of BCL2 protein] (PMID 26677073)
- Thapsigargin promotes the reaction [the compound results in decreased expression of BCL2 protein] (PMID 26677073)
- the compound inhibits the reaction [Fulvestrant results in increased expression of BCL2L2 mRNA] (PMID 31646340)
- the compound inhibits the reaction [G3BP1 protein binds to BCL9 mRNA] (PMID 32406909)
- the compound inhibits the reaction [G3BP1 protein binds to BCLAF1 mRNA] (PMID 32406909)
- the compound inhibits the reaction [G3BP1 protein binds to BCOR mRNA] (PMID 32406909)
- the compound inhibits the reaction [G3BP1 protein binds to BCR mRNA] (PMID 32406909)
- the compound promotes the reaction [G3BP1 protein binds to BCS1L mRNA] (PMID 32406909)
- the compound inhibits the reaction [Fulvestrant results in increased expression of BDNF mRNA] (PMID 31646340)
- Taurine inhibits the reaction [the compound results in decreased expression of BDNF mRNA] (PMID 23744399)
- BECN1 protein affects the reaction [the compound results in decreased expression of CTSD protein] (PMID 34929507)
- BECN1 protein affects the reaction [the compound results in increased lipidation of MAP1LC3B protein] (PMID 34929507)
- CREBBP protein affects the reaction [the compound results in increased expression of BECN1 protein] (PMID 33097607)
- EP300 protein affects the reaction [the compound results in increased expression of BECN1 protein] (PMID 33097607)
- the compound promotes the reaction [G3BP1 protein binds to BET1 mRNA] (PMID 32406909)
- [sodium the compound results in increased abundance of the compound] which results in decreased expression of BHLHE40 mRNA (PMID 32076005)
- the compound inhibits the reaction [G3BP1 protein binds to BICC1 mRNA] (PMID 32406909)
- the compound inhibits the reaction [G3BP1 protein binds to BICRAL mRNA] (PMID 32406909)
- XPA protein affects the reaction [the compound results in increased expression of BIRC2 mRNA] (PMID 18585952)
- the compound promotes the reaction [G3BP1 protein binds to BIRC5 mRNA] (PMID 32406909)
- XPA protein affects the reaction [the compound results in decreased expression of BIRC5 mRNA] (PMID 18585952)
- the compound inhibits the reaction [G3BP1 protein binds to BIRC6 mRNA] (PMID 32406909)
- the compound inhibits the reaction [G3BP1 protein binds to BLM mRNA] (PMID 32406909)
- the compound promotes the reaction [G3BP1 protein binds to BLOC1S1 mRNA] (PMID 32406909)
- the compound promotes the reaction [G3BP1 protein binds to BLOC1S3 mRNA] (PMID 32406909)
- the compound inhibits the reaction [G3BP1 protein binds to BLTP1 mRNA] (PMID 32406909)
- the compound inhibits the reaction [G3BP1 protein binds to BLTP3A mRNA] (PMID 32406909)
- the compound inhibits the reaction [G3BP1 protein binds to BLTP3B mRNA] (PMID 32406909)
- RTKI cpd inhibits the reaction [the compound results in decreased expression of BMP4 mRNA] (PMID 17400267)
- the compound inhibits the reaction [G3BP1 protein binds to BMPR2 mRNA] (PMID 32406909)
- the compound inhibits the reaction [G3BP1 protein binds to BMS1P4 mRNA] (PMID 32406909)
- the compound inhibits the reaction [G3BP1 protein binds to BNC1 mRNA] (PMID 32406909)
- the compound promotes the reaction [G3BP1 protein binds to BNIP3 mRNA] (PMID 32406909)
- XPA protein affects the reaction [the compound results in increased expression of BNIP3L mRNA] (PMID 18585952)
- the compound inhibits the reaction [G3BP1 protein binds to BOD1L1 mRNA] (PMID 32406909)
- the compound promotes the reaction [G3BP1 protein binds to BOLA3 mRNA] (PMID 32406909)
- the compound promotes the reaction [G3BP1 protein binds to BPGM mRNA] (PMID 32406909)
- the compound inhibits the reaction [G3BP1 protein binds to BPTF mRNA] (PMID 32406909)
- the compound inhibits the reaction [G3BP1 protein binds to BRCA2 mRNA] (PMID 32406909)
- the compound inhibits the reaction [G3BP1 protein binds to BRD1 mRNA] (PMID 32406909)
- the compound inhibits the reaction [G3BP1 protein binds to BRD8 mRNA] (PMID 32406909)
- the compound inhibits the reaction [G3BP1 protein binds to BRPF3 mRNA] (PMID 32406909)
- the compound inhibits the reaction [G3BP1 protein binds to BRWD3 mRNA] (PMID 32406909)
- the compound promotes the reaction [G3BP1 protein binds to BST2 protein] (PMID 32406909)
- the compound inhibits the reaction [G3BP1 protein binds to BTAF1 mRNA] (PMID 32406909)
- the compound promotes the reaction [G3BP1 protein binds to BTBD10 mRNA] (PMID 32406909)
- the compound inhibits the reaction [G3BP1 protein binds to BTBD3 mRNA] (PMID 32406909)
- the compound promotes the reaction [G3BP1 protein binds to BTF3 mRNA] (PMID 32406909)
- [sodium the compound results in increased abundance of the compound] which results in decreased expression of BTF3 mRNA (PMID 32076005)
- the compound promotes the reaction [G3BP1 protein binds to BTF3L4 mRNA] (PMID 32406909)
- the compound promotes the reaction [G3BP1 protein binds to BTG1 mRNA] (PMID 32406909)
- [sodium the compound results in increased abundance of the compound] which results in decreased expression of BTG2 mRNA (PMID 32076005)
- the compound inhibits the reaction [G3BP1 protein binds to BUB1B mRNA] (PMID 32406909)
- the compound promotes the reaction [G3BP1 protein binds to BUB3 mRNA] (PMID 32406909)
- the compound promotes the reaction [G3BP1 protein binds to BUD23 mRNA] (PMID 32406909)
- the compound promotes the reaction [G3BP1 protein binds to C12ORF57 mRNA] (PMID 32406909)
- the compound promotes the reaction [G3BP1 protein binds to C16ORF74 mRNA] (PMID 32406909)
- the compound promotes the reaction [G3BP1 protein binds to C19ORF33 mRNA] (PMID 32406909)
- the compound promotes the reaction [G3BP1 protein binds to C21ORF91-OT1 mRNA] (PMID 32406909)
- the compound promotes the reaction [G3BP1 protein binds to C2ORF69 mRNA] (PMID 32406909)
- the compound promotes the reaction [G3BP1 protein binds to C2ORF74 mRNA] (PMID 32406909)
- the compound inhibits the reaction [Fulvestrant results in decreased expression of C3 mRNA] (PMID 31646340)
- the compound inhibits the reaction [G3BP1 protein binds to C3 mRNA] (PMID 32406909)
- Fulvestrant inhibits the reaction [the compound results in decreased expression of C3 mRNA] (PMID 31646340)
- the compound promotes the reaction [G3BP1 protein binds to C8ORF33 mRNA] (PMID 32406909)
- the compound inhibits the reaction [G3BP1 protein binds to CAB39 mRNA] (PMID 32406909)
- the compound inhibits the reaction [G3BP1 protein binds to CAB39L mRNA] (PMID 32406909)
- the compound inhibits the reaction [G3BP1 protein binds to CACNA1A mRNA] (PMID 32406909)
- the compound promotes the reaction [G3BP1 protein binds to CACYBP mRNA] (PMID 32406909)
- the compound inhibits the reaction [G3BP1 protein binds to CALCOCO1 mRNA] (PMID 32406909)
- the compound promotes the reaction [G3BP1 protein binds to CALM1 protein] (PMID 32406909)
- [sodium the compound results in increased abundance of the compound] which results in increased expression of CALR mRNA (PMID 32076005)
- the compound promotes the reaction [G3BP1 protein binds to CAMK2G protein] (PMID 32406909)
- the compound inhibits the reaction [G3BP1 protein binds to CAMSAP2 mRNA] (PMID 32406909)
- the compound inhibits the reaction [G3BP1 protein binds to CAPN2 protein] (PMID 32406909)
- the compound promotes the reaction [G3BP1 protein binds to CAPNS1 mRNA] (PMID 32406909)
- the compound promotes the reaction [G3BP1 protein binds to CAPRIN1 protein] (PMID 32406909)
- the compound promotes the reaction [G3BP1 protein binds to CAPZA1 mRNA] (PMID 32406909)
- the compound promotes the reaction [G3BP1 protein binds to CAPZA1 protein] (PMID 32406909)
- the compound promotes the reaction [G3BP1 protein binds to CARHSP1 mRNA] (PMID 32406909)
- the compound inhibits the reaction [Fulvestrant results in increased expression of CARM1 mRNA] (PMID 31646340)
- the compound inhibits the reaction [G3BP1 protein binds to CASK mRNA] (PMID 32406909)
- Melatonin inhibits the reaction [the compound results in increased expression of CASP1 protein] (PMID 36343453)
- ruscogenin inhibits the reaction [the compound results in increased expression of CASP1 protein] (PMID 36343453)
- 2-(4-chlorophenoxy)-N-(4-(2-(4-chlorophenoxy)acetamido)cyclohexyl)acetamide inhibits the reaction [the compound results in increased activity of CASP3 protein] (PMID 35964836)
- Acetylcysteine inhibits the reaction [the compound results in increased activity of CASP3 protein] (PMID 22260869)
- [the compound co-treated with arsenic acid co-treated with Cacodylic Acid co-treated with arsenobetaine] results in increased expression of CASP3 mRNA (PMID 39798443)
- [the compound results in decreased activity of PARP1 protein] which results in decreased cleavage of and results in decreased activity of CASP3 protein (PMID 22387748)
- the compound results in decreased cleavage of and results in decreased activity of CASP3 protein (PMID 22387748)
- the compound results in increased cleavage of and results in increased activity of CASP3 protein (PMID 20083129)
- Cyclosporine inhibits the reaction [the compound results in increased activity of CASP3 protein] (PMID 35964836)
- FBXW7 gene mutant form promotes the reaction [the compound results in increased cleavage of CASP3 protein] (PMID 24457827)
- [sodium the compound results in increased abundance of the compound] which results in increased activity of CASP3 protein (PMID 34453993)

Compound: arsenite (MeSH C015001)
